Reaction: alpha-D-glucose + Isomaltopentaose = Isomaltohexaose + H2O
Mass and charge balanced.
Compounds:
- alpha-D-glucose (MNXM1105027; chebi:17925), C6H12O6, charge 0, SMILES OC[C@H]1O[C@H](O)[C@H](O)[C@@H](O)[C@@H]1O
- Isomaltopentaose (MNXM164849; sabiorkM:25547), C30H52O26, charge 0, SMILES O=C[C@H](O[C@H]1O[C@H](CO)[C@@H](O)[C@H](O)[C@H]1O)[C@@H](O[C@H]1O[C@H](CO)[C@@H](O)[C@H](O)[C@H]1O)[C@H](O[C@H]1O[C@H](CO)[C@@H](O)[C@H](O)[C@H]1O)[C@@H](CO)O[C@H]1O[C@H](CO)[C@@H](O)[C@H](O)[C@H]1O
- Isomaltohexaose (MNXM164848; sabiorkM:25549), C36H62O31, charge 0, SMILES O=C[C@H](O)[C@@H](O)[C@H](O)[C@H](O)CO[C@H]1O[C@H](CO[C@H]2O[C@H](CO[C@H]3O[C@H](CO[C@H]4O[C@H](CO[C@H]5O[C@H](CO)[C@@H](O)[C@H](O)[C@H]5O)[C@@H](O)[C@H](O)[C@H]4O)[C@@H](O)[C@H](O)[C@H]3O)[C@@H](O)[C@H](O)[C@H]2O)[C@@H](O)[C@H](O)[C@H]1O
- H2O (WATER; mnx:WATER), H2O, charge 0, SMILES [H]O[H]

The same reaction in each source database:
- SABIO-RK: H2O + Isomaltohexaose = alpha-D-Glucose + Isomaltopentaose

Names: glucan 1,6-alpha-glucosidase
EC numbers: 3.2.1.70 (glucan 1,6-alpha-glucosidase)
Source identifiers: SABIO-RK 10597
MetaNetX MNXR129863
